gacW
Dictyostelium discoideum, Gene Ontology annotations (dictyBase)

Regulator gene: DDB_G0290439, RhoGAP domain-containing protein

Regulated targets (1):
- rac1A (P34144), Rho GTPase: target of GTPase activator activity, direct assay, PMID 35583107
